Pathway: Secondary metabolite biosynthesis
Organism: Aspergillus japonicus

Class: Secondary metabolite biosynthesis

Member: Polyketide synthase-nonribosomal peptide synthetase hybrid himA, gene himA, UniProt A0A2Z5TM64, EC 2.3.1.-, 6.3.2.-
  Function: Polyketide synthase-nonribosomal peptide synthetase hybrid; part of the him gene cluster that mediates the biosynthesis of himeic acid A, a ubiquitin-activating enzyme (E1) inhibitor (PubMed:29314577). First, himA, together with the trans-enoyl reductase himH, catalyzes the formation of apolyketide chain, which is then condensed with leucine by the NRPS activity of himA. Dieckmann cyclization and release from himA gives a tetramic acid intermediate as the product of himA PKS-NRPS (PubMed:29314577). HimG then catalyzes alpha-oxidation of the tetramic acid ring, with a subsequent rearrangement to yield apyrone intermediate (Probable). Two terminal methyl groups of polyketide and amide side chains are oxidized to carboxylic acids by himC cytochrome P450 monooxygenase to form himeic acid A (Probable). Himeic acid A is further converted to himeic acids B and C during culture growth. No gene responsible for pyrone to pyridone conversion was found in the him gene cluster and himeic acid A is non-enzymatically converted to himeic acid C by the incorporation of an ammonium nitrogen atom in a pH5 buffer, and to himeic acid B at a conversion ratio of 50% during incubation in MeOH for 5 days (PubMed:29486950).
  Evidence for the pathway: experimental (PMID:29314577)
Member: Cytochrome P450 monooxygenase himC, gene himC, UniProt A0A2Z5TMB8, EC 1.-.-.-
  Cofactors: heme
  Location: Membrane; Single-pass membrane protein
  Function: Cytochrome P450 monooxygenase; part of the him gene cluster that mediates the biosynthesis of himeic acid A, a ubiquitin-activating enzyme (E1) inhibitor (PubMed:29314577). First, himA, together with the trans-enoyl reductase himH, catalyzes the formation of apolyketide chain, which is then condensed with leucine by the NRPS activity of himA. Dieckmann cyclization and release from himA gives a tetramic acid intermediate as the product of himA PKS-NRPS (PubMed:29314577). HimG then catalyzes alpha-oxidation of the tetramic acid ring, with a subsequent rearrangement to yield apyrone intermediate (Probable). Two terminal methyl groups of polyketide and amide side chains are oxidized to carboxylic acids by himC cytochrome P450 monooxygenase to form himeic acid A (Probable). Himeic acid A is further converted to himeic acid B and C during culture growth. No gene responsible for pyrone to pyridone conversion was found in the him gene cluster and himeic acid A is non-enzymatically converted to himeic acid C by the incorporation of an ammonium nitrogen atom in a pH5 buffer, and to himeic acid B at a conversion ratio of 50% during incubation in MeOH for 5 days (PubMed:29486950).
  Evidence for the pathway: curator inference (PMID:29314577)
Member: NmrA-like family domain-containing oxidoreductase himF, gene himF, UniProt A0A2Z5TWF0, EC 1.-.-.-
  Function: NmrA-like family domain-containing oxidoreductase; part of the him gene cluster that mediates the biosynthesis of himeic acid A, a ubiquitin-activating enzyme (E1) inhibitor (PubMed:29314577). First, himA, together with the trans-enoyl reductase himH, catalyzes the formation of apolyketide chain, which is then condensed with leucine by the NRPS activity of himA. Dieckmann cyclization and release from himA gives a tetramic acid intermediate as the product of himA PKS-NRPS (PubMed:29314577). HimG then catalyzes alpha-oxidation of the tetramic acid ring, with a subsequent rearrangement to yield apyrone intermediate (Probable). Two terminal methyl groups of polyketide and amide side chains are oxidized to carboxylic acids by himC cytochrome P450 monooxygenase to form himeic acid A (Probable). Himeic acid A is further converted to himeic acid B and C during culture growth. No gene responsible for pyrone to pyridone conversion was found in the him gene cluster and himeic acid A is non-enzymatically converted to himeic acid C by the incorporation of an ammonium nitrogen atom in a pH5 buffer, and to himeic acid B at a conversion ratio of 50% during incubation in MeOH for 5 days (PubMed:29486950).
  Evidence for the pathway: curator inference (PMID:29314577)
Member: Dioxygenase himG, gene himG, UniProt A0A2Z5TIR0, EC 1.14.11.-
  Cofactors: Fe cation
  Function: Polyketide synthase-nonribosomal peptide synthetase; part of the him gene cluster that mediates the biosynthesis of himeic acid A, a ubiquitin-activating enzyme (E1) inhibitor (PubMed:29314577). First, himA, together with the trans-enoyl reductase himH, catalyzes the formation of apolyketide chain, which is then condensed with leucine by the NRPS activity of himA. Dieckmann cyclization and release from himA gives a tetramic acid intermediate as the product of himA PKS-NRPS (PubMed:29314577). HimG then catalyzes alpha-oxidation of the tetramic acid ring, with a subsequent rearrangement to yield apyrone intermediate (Probable). Two terminal methyl groups of polyketide and amide side chains are oxidized to carboxylic acids by himC cytochrome P450 monooxygenase to form himeic acid A (Probable). Himeic acid A is further converted to himeic acid B and C during culture growth. No gene responsible for pyrone to pyridone conversion was found in the him gene cluster and himeic acid A is non-enzymatically converted to himeic acid C by the incorporation of an ammonium nitrogen atom in a pH5 buffer, and to himeic acid B at a conversion ratio of 50% during incubation in MeOH for 5 days (PubMed:29486950).
  Evidence for the pathway: curator inference (PMID:29314577)
Member: Trans-enoyl reductase himH, gene himH, UniProt A0A2Z5TIQ0, EC 1.-.-.-
  Function: Trans-enoyl reductase; part of the him gene cluster that mediates the biosynthesis of himeic acid A, a ubiquitin-activating enzyme (E1) inhibitor (PubMed:29314577). First, himA, together with the trans-enoyl reductase himH, catalyzes the formation of apolyketide chain, which is then condensed with leucine by the NRPS activity of himA. Dieckmann cyclization and release from himA gives a tetramic acid intermediate as the product of himA PKS-NRPS (PubMed:29314577). HimG then catalyzes alpha-oxidation of the tetramic acid ring, with a subsequent rearrangement to yield apyrone intermediate (Probable). Two terminal methyl groups of polyketide and amide side chains are oxidized to carboxylic acids by himC cytochrome P450 monooxygenase to form himeic acid A (Probable). Himeic acid A is further converted to himeic acid B and C during culture growth. No gene responsible for pyrone to pyridone conversion was found in the him gene cluster and himeic acid A is non-enzymatically converted to himeic acid C by the incorporation of an ammonium nitrogen atom in a pH5 buffer, and to himeic acid B at a conversion ratio of 50% during incubation in MeOH for 5 days (PubMed:29486950).
  Evidence for the pathway: curator inference (PMID:29314577)
